M4 receptor
Class: G protein-coupled receptor
Family: Acetylcholine receptors (muscarinic)
Genes: human CHRM4; mouse Chrm4; rat Chrm4

Ligands:
Endogenous: acetylcholine (agonist, full agonist; pKi 4.5-5.6; human; PMID 9224827, 23798605)
Approved drug: bethanechol (agonist, full agonist; pKi 4.0; human; PMID 7620715, 9224827)
Approved drug: carbachol (agonist, full agonist; pKi 4.3-4.9; human; PMID 9224827, 10323594)
Approved drug: cevimeline (agonist; pKi 6.0; human; PMID 9399977)
Approved drug: methacholine (agonist; pKi 5.8; rat; PMID 7620715, 9622546)
Approved drug: pilocarpine (agonist, partial agonist; pKi 5.2; human; PMID 7620715, 9224827)
Approved drug: xanomeline (agonist, partial agonist; pKi 7.4-7.7; human; PMID 9884068, 10323594, 36782010, 35380782)
Approved drug: aclidinium (antagonist, non-selective; pKi 10.0; human; PMID 21036042)
Approved drug: amitriptyline (antagonist; pKi 8.1; human; PMID 8100134)
Approved drug: atropine (antagonist; pKi 9.7; rat; PMID 1325587)
Approved drug: atropine (antagonist; pKi 8.7-9.5; human; PMID 3443095, 12049493, 11303071, 27085897)
Approved drug: biperiden (antagonist, non-selective; pKd 8.6; human; PMID 1346637)
Approved drug: darifenacin (antagonist, non-selective; pKi 7.3-8.1; human; PMID 11303071, 20590605, 9671109)
Approved drug: dicyclomine (antagonist; pKi 8.3; human; PMID 29860464)
Approved drug: dosulepin (antagonist; pKi 7.2; human; PMID 8100134)
Approved drug: glycopyrrolate (antagonist; pKi 9.1-10.0; human; PMID 21036043, 22854200)
Approved drug: ipratropium (antagonist; pKi 9.2; human; PMID 11303071)
Approved drug: mepenzolic acid (antagonist; pKi 9.4; human; PMID 29860464)
Approved drug: oxybutynin (antagonist, non-selective; pKi 8.4-8.7; human; PMID 22243489, 20590605)
Approved drug: oxyphenonium (antagonist; pKi 9.8; human; PMID 29860464)
Approved drug: pirenzepine (antagonist; pKi 8.1; human; PMID 29860464)
Approved drug: pirenzepine (antagonist, non-selective; pKi 7.0-7.6; human; PMID 12049493, 7925952, 1994002, 9113359, 2043926)
Approved drug: pirenzepine (antagonist; pKi 7.1; rat; PMID 1325587)
Approved drug: propantheline (antagonist; pKi 10.2; human; PMID 12049493)
Approved drug: revefenacin (antagonist; pKi 9.3; human; PMID 29736245)
Approved drug: scopolamine (antagonist, non-selective; pKi 9.1-9.5; human; PMID 12049493, 1346637)
Approved drug: solifenacin (antagonist, non-selective; pKi 6.8; human; PMID 20590605)
Approved drug: tiotropium (antagonist, non-selective; pKi 10.2-10.6; human; PMID 22854200, 21036042)
Approved drug: tolterodine (antagonist, non-selective; pKi 8.3-8.4; human; PMID 20590605, 9671109)
Approved drug: tropicamide (antagonist, non-selective; pKi 6.9; human; PMID 29860464)
Approved drug: umeclidinium (antagonist, non-selective; pKi 10.3; human; PMID 23435542)
(+)-aceclidine (agonist, full agonist; pEC50 5.4; human; PMID 8968358)
(-)-aceclidine (agonist, partial agonist; pEC50 4.8; human; PMID 8968358)
McN-A-343 (agonist, partial agonist; pKi 5.6-6.7; human; PMID 7680092)
NNC 11-1314 (agonist, full agonist; pKi 7.3; human; PMID 11504829)
NNC 11-1585 (agonist, full agonist; pKi 8.6; human; PMID 11504829)
NNC 11-1607 (agonist, full agonist; pKi 8.1; human; PMID 11504829)
[3H]acetylcholine (agonist; pKd 8.2; human; PMID 14722259)
[3H]iperoxo (agonist; pKd 10.1; human; PMID 24863257)
arecaidine propargyl ester (agonist, full agonist; pKi 5.9; human; PMID 9224827)
arecoline (agonist, full agonist; pKi 5.5; human; PMID 7620715, 9224827, 32717485)
furtrethonium (agonist, full agonist; pKi 4.3; human; PMID 9224827)
iperoxo (agonist, non-selective; human; PMID 24863257)
methylfurmethide (agonist, full agonist; pKi 4.7; human; PMID 9224827)
milameline (agonist, partial agonist; pKi 5.5; human; PMID 10323594)
oxotremorine (agonist, full agonist; pKi 5.2; human; PMID 7620715, 9224827)
oxotremorine-M (agonist, full agonist; pKi 5.2; human; PMID 9224827)
pentylthio-TZTP (agonist, full agonist; pKi 8.7; human; PMID 9224827)
sabcomeline (agonist, partial agonist; pKi 7.2; human; PMID 10323594)
N-benzyl brucine (allosteric modulator, negative; pKd 4.5; human; PMID 9495826)
N-benzyl brucine (allosteric modulator, neutral; pKd 4.5; human; PMID 9495826)
Gö 7874 (allosteric modulator, neutral; pKd 5.7; human; PMID 10860942)
KT 5720 (allosteric modulator, neutral; pKd 6.4; human; PMID 10860942)
LY2033298 (allosteric modulator, positive; pKB 4.9-5.5; human; PMID 14595031, 18678919, 37248726)
LY2119620 (allosteric modulator, positive; pKd 5.5; human; PMID 24807965)
MK-6884 (allosteric modulator, positive; human; PMID 32101422, 35020407)
N-chloromethyl-brucine (allosteric modulator, neutral; pKd 4.4; human; PMID 9495826)
VU0010010 (allosteric modulator, positive, selective; human; PMID 19201489)
VU0152099 (allosteric modulator, positive; pEC50 6.4; rat; PMID 18772318)
VU0152100 (allosteric modulator, positive; pEC50 6.4; rat; PMID 18772318)
VU0467154 (allosteric modulator, positive; pEC50 7.8; rat; PMID 25137629)
VU0467154 (allosteric modulator, positive; pEC50 6.2; human; PMID 25137629, 37248726, 26508634)
VU0467154 (allosteric modulator, positive; pEC50 6.0; monkey; PMID 25137629)
WIN 51,708 (allosteric modulator, negative; pKd 6.2; human; PMID 12435818)
WIN 62,577 (allosteric modulator, negative; pKd 5.9; human; PMID 12435818)
alcuronium (allosteric modulator, negative; pKd 5.6; human; PMID 9224827)
brucine (allosteric modulator, negative; pKd 4.7-6.0; human; PMID 9224827, 9495826)
brucine N-oxide (allosteric modulator, neutral; pKd 3.6; human; PMID 9495826)
brucine N-oxide (allosteric modulator, positive; pKd 3.6; human; PMID 9495826)
emraclidine (allosteric modulator, positive; human; PMID 38888621, 38477292, 37375167)
emraclidine (allosteric modulator, positive; pEC50 7.9; human; PMID 38888621)
muscarinic toxin 3 (allosteric modulator, negative; pKi 8.7; human; PMID 7925952, 9862767)
staurosporine (allosteric modulator, neutral; pKd 5.3; human; PMID 10860942)
strychnine (allosteric modulator, positive; pKd 4.8-5.0; human; PMID 7651370, 9224827)
thiochrome (allosteric modulator, positive; pKd 4.0; human; PMID 14722259)
vinburnine (allosteric modulator, positive; pKd 4.6; human; PMID 9224827)
vincamine (allosteric modulator, positive; pKd 4.2; human; PMID 9224827)
(S)-dimetindene (antagonist; pKi 6.5; human; PMID 12593665)
3-quinuclidinyl-benzilate (antagonist; pKi 10.4; human; PMID 29860464)
4-DAMP (antagonist; pKi 9.1; rat; PMID 1325587)
4-DAMP (antagonist; pKi 8.9; human; PMID 1994002)
p-F-HHSiD (antagonist; pKi 7.1-7.5; human; PMID 12049493, 8759038)
AE9C90CB (antagonist, non-selective; pKi 9.5; human; PMID 20590605)
AFDX384 (antagonist, selective; pKi 7.3-8.0; human; PMID 1994002, 27085897)
AQ-RA 741 (antagonist, non-selective; pKi 7.8-8.2; human; PMID 1994002, 9671109)
ML381 (antagonist, non-selective; pKi 4.5; human; PMID 24692176)
PCS1055 (antagonist, selective; pKi 8.2; human; PMID 27085897)
PD 102807 (antagonist, selective; pKi 7.4-7.6; human; PMID 27085897, 10576595)
UH-AH 37 (antagonist, non-selective; pKi 8.3-8.4; human; PMID 2043926, 9671109)
VU0255035 (antagonist; pKi 5.9; human; PMID 19407080)
[3H]AF DX-384 (antagonist, selective; pKd 8.7; human; PMID 1941609, 29515448, 32079174)
[3H]N-methyl scopolamine (antagonist; pKd 9.9-10.2; human; PMID 7687290, 7651370, 9224827, 16369696, 9846649, 7562472)
[3H]QNB (antagonist; pKd 9.7-10.5; human; PMID 2841607, 7562472)
guanylpirenzepine (antagonist; pKi 6.2; rat; PMID 8813552)
hexahydrodifenidol (antagonist; pKi 7.1; human; PMID 2704370)
hexahydrosiladifenidol (antagonist; pKi 6.5-7.7; human; PMID 8759038, 2704370)
hexahydrosiladifenidol (antagonist; pKi 7.7; rat; PMID 1325587)
hexocyclium (antagonist; pKi 8.3; human; PMID 2704370)
himbacine (antagonist, non-selective; pKi 7.9-8.2; human; PMID 7925952, 1331410, 1994002)
himbacine (antagonist; pKi 8.4; human; PMID 29860464)
lithocholylcholine (antagonist; pKi 5.3; human; PMID 12235229)
methoctramine (antagonist, non-selective; pKi 6.6-7.5; human; PMID 8759038, 2704370, 1994002, 9113359)
muscarinic toxin 1 (antagonist; pKi 7.1; human; PMID 12512959)
muscarinic toxin 2 (antagonist; pKi 5.9; human; PMID 12512959)
muscarinic toxin 3 (antagonist; pKi 8.5; human; PMID 29860464)
muscarinic toxin 7 (antagonist, non-selective; pKi 5.0; human; PMID 10799315)
otenzepad (antagonist; pKd 7.0; human; PMID 8759038)
otenzepad (antagonist; pKi 6.5; rat; PMID 1325587)
silahexocyclium (antagonist; pKi 8.5; human; PMID 2704370)
tripitramine (antagonist; pKi 7.9; human; PMID 18595721)